Organism: Homo sapiens
Source: CORUM
Cell line: CV-1 cells
Purification: molecular sieving; electrophoretic mobility shift assay
Reference: PMID 21478866

Subunits (2):
- RXRA (retinoid X receptor alpha): Retinoic acid receptor RXR-alpha
- VDR (vitamin D receptor): Vitamin D3 receptor

Complex: RXRA-VDR complex
VDR is a monomer in solution. 1,25-dihydroxyvitamin D3 decreases the amount of the DNA-bound VDR homodimer complex. It does so by significantly decreasing the rate of monomer-to-homodimer conversion and at the same time enhancing the dissociation of the dimeric complex. This effectively stabilizes the bound monomeric species, which in turn serves to favor the formation of a VDR-RXR heterodimer. The ligand for RXR, 9-cis retinoic acid, has the opposite effect of destabilizing the heterodimer-DNA complex.
Synonyms: NR2B1-NR1I1 complex
Functions: nucleus; regulation of DNA-templated transcription; cellular response to hormone stimulus; cellular response to retinoic acid; cellular response to vitamin D
Drugs: In human HCT-116 cells using a luciferase reporter-based assay it was shown that bexarotene inhibited of VDR?RXR-directed transcription, probably due to induction of RXRA-RXRA homodimerization (PMID: 24180745). Using an electrophoretic mobility shift assay system, it was shown that alitretinoin (9-cis retinoic acid) inhibits formation of the RXRA-VDR complex at higher concentrations (PMID: 9525962). However, there are conflicting results pointing to enhanced RXRA-VDR complex formation caused by alitretinoin (PMID: 9228086). As of note, the RXRA-VDR heterodimer is known as nonpermissive, i.e. it can only be activated by the ligand of the RXR partner receptor (here VDR). Using gel mobility shift assays it was shown that vitamin D3 (calcitriol and colecalciferol) facilitate the formation of the RXRA-VDR complex (PMID: 9525962). Using human MCF-7 cells, it was shown that calcipotriene (MC903) increases transcription activity of the RXRA-VDR complex (PMID: 7981122). Expression studies of CYP24A1 mRNA in human cell lines showed that vitamin D2 analogs (doxercalciferol and ergocalciferol increase the transcription activity of the RXRA-VDR complex (PMID: 22751936). In the presence of calcitriol and paricalcitol, VDR expression was found to be upregulated and VDR colocalized with RXRA in the nucleus. It was also shown that VDR and RXR form heterodimers, thus regulating the basal transcriptional activity of target genes (PMID: 23548800). Using TSA201 and HepG2 cells, it was shown that transcriptional activation in both cell types following alfacalcidol and eldecalcitol treatment was significantly lower when compared with that observed following calcitriol stimulation (PMID: 27154546).
